TPK2 (SGD:S000006124)
Organism: Saccharomyces cerevisiae S288C
Type: Gene Ontology causal activity model

Annotated activities:
- TPK2 has cAMP-dependent protein kinase activity [PMID 3036373]
- TPK2 acts in negative regulation of cytoplasmic mRNA processing body assembly [PMID 21925385]
- TPK2 acts in Ras protein signal transduction [PMID 3036373]
- TPK2 acts in negative regulation of cytoplasmic translation (part of G1 to G0 transition) [PMID 22899713]
- TPK2 acts in invasive growth in response to glucose limitation [PMID 12150916]
- TPK2 acts in obsolete protein kinase A signaling [PMID 20133652]
- TPK2 has protein kinase activity [PMID 16319894]
Other statements:
- TPK2 (located in P-body) [PMID 22899713]
- TPK2 (located in chromatin) [PMID 26403272]
- TPK2 (located in cytosol) [PMID 22932476]
- TPK2 (located in nucleus) [PMID 18417610]
- TPK2 (part of cAMP-dependent protein kinase complex) [PMID 12024012]